Protein: NANOG (Nanog homeobox)
Organism: Homo sapiens
Source: PhosphoSitePlus regulatory sites
Protein type: Cell development/differentiation; DNA-binding; Transcription factor
UniProt: Q9H9S0

Modified sites with a known effect (7):
- Y35 phosphorylation: ICGPEENyPSLQMSS | function: activity, induced | process: carcinogenesis, induced; cell motility, induced; cell growth, induced | note: increased lamellipodia and filopodia formation and increased cell polarization | PMID 22493428
- S68 phosphorylation: LIQDSPDsSTSPKGK | function: protein stabilization; molecular association, regulation | process: cell growth, induced; transcription, induced | protein binding: SPOP (disrupted) | PMID 30595535
- T78 phosphorylation: SPKGKQPtSAEKSVA | process: transcription, induced | PMID 23708658
- S79 phosphorylation: PKGKQPTsAEKSVAK | process: transcription, induced | PMID 23708658
- Y174 phosphorylation: QKASAPTyPSLYSSY | function: activity, induced | process: carcinogenesis, induced; cell motility, induced; cell growth, induced | note: increased lamellipodia and filopodia formation and increased cell polarization | PMID 22493428
- T200 phosphorylation: LPMWSNQtWNNSTWS | function: protein stabilization; molecular association, regulation | process: carcinogenesis, induced; cell motility, induced; cell growth, induced; transcription, induced; signaling pathway regulation | protein binding: p300 (induced); NANOG (induced) | other binding: DNA (induced) | note: 5-Lox mediated signaling | PMID 23708658; 30728896
- T280 phosphorylation: GLNVIQQtTRYFSTP | function: protein stabilization; molecular association, regulation | process: carcinogenesis, induced; cell motility, induced; cell growth, induced; transcription, induced | protein binding: p300 (induced); NANOG (induced) | other binding: DNA (induced) | PMID 23708658
